EIF4EBP1
Organism: Homo sapiens
Identifier: Q13541
Protein name: Eukaryotic translation initiation factor 4E-binding protein 1

Regulation collected from pathway and interaction resources:
- MTOR (Serine/threonine-protein kinase mTOR) inhibits (majority of sources) or activates EIF4EBP1 [ARN, BioGRID, CA1, CancerCellMap, Cui2007, HINT, HPRD, HPRD-phos, InnateDB, KEGG, KEGG-MEDICUS, Kinexus, PhosphoPoint, PhosphoSite, REACH, RLIMS-P, SIGNOR, SPIKE, Sparser, Wang, dbPTM, iPTMnet, phosphoELM; PMID 12150926, 12747827, 15066126, 17693255, 20537536, 9826548, 8895571, 12105188, 10364159, 10779345, 10942774, 10971657, 11438723, 11691836, 11777913, 12604610, 12665511, 15459249, 15767663, 15854902, 16354698, 16798736, 16824195, 17386266, 17517883, 17991864, 18030348, 18337751, 18722121, 18955708, 19299511, 21460630, 24931163, 25686248, 27909983, 30240640, 35904415, 8083223, 9092573, 9405468, 9465032, 17287340, 18669648, 18767875, 19413330, 19651622, 19664995, 20068231, 10405182, 12370290, 12588975, 12912989, 17043358, 17081983, 10471835, 15070431, 16242075, 16404421, 17510057, 17717968, 18283322, 19147279, 19209957, 19291795, 20227039, 20670887, 21190521, 22873724, 23077579, 23360111, 23486913, 23769948, 23972597, 24205284, 24303063, 24358826, 24970798, 25883264, 26255626, 26566757, 26572924, 26985829, 28272965, 28374905, 30200803, 30988429, 34336098, 9204908, 16288292, 17487921, 18220336, 19690332]
- MAPK1 (Mitogen-activated protein kinase 1) inhibits EIF4EBP1 [HPRD, HPRD-phos, KEGG, Kinexus, PhosphoPoint, PhosphoSite, SIGNOR, dbPTM, iPTMnet, phosphoELM; PMID 10779345, 11777913, 12747827, 17287340, 18669648, 18767875, 19413330, 19651622, 19664995, 20068231, 9092573, 9405468, 10942774, 12105188, 8083223, 10364159, 10405182, 11691836, 12370290, 12588975, 12665511, 12912989, 17081983, 17386266, 9465032, 11410517, 11553333, 11799119, 12759354, 15051500, 16339216, 25702871, 25762619, 26170285, 27387559, 27402756, 33658337, 18187866]
- AKT1 (RAC-alpha serine/threonine-protein kinase) activates EIF4EBP1 [HPRD, HPRD-phos, PhosphoPoint, PhosphoSite, REACH, Wang, iPTMnet, phosphoELM; PMID 11777913, 17287340, 18669648, 18767875, 19413330, 19651622, 19664995, 20068231, 10364159, 10405182, 10779345, 10942774, 11691836, 12105188, 12370290, 12665511, 12912989, 17081983, 8083223, 9092573, 9405468, 9465032, 26608656]
- MAPK14 (Mitogen-activated protein kinase 14) inhibits EIF4EBP1 [HPRD, HPRD-phos, Kinexus, PhosphoPoint, PhosphoSite, SIGNOR, Wang, iPTMnet, phosphoELM; PMID 11777913, 17287340, 18669648, 18767875, 19413330, 19651622, 19664995, 20068231, 10364159, 10405182, 10779345, 10942774, 11691836, 12105188, 12370290, 12665511, 12912989, 17043358, 17081983, 8083223, 9092573, 9405468, 9465032]
- RPTOR (Regulatory-associated protein of mTOR) inhibits EIF4EBP1 [BioGRID, ELM, HINT, HPRD, InnateDB, IntAct, LMPID, Lit-BM-17, SPIKE, Wang; PMID 18606717, 12912989, 12150926, 12604610, 12747827, 16824195, 17502379, 18337751, 18955708, 19272448, 22493283, 24403073, 29236692, 33852892, 15066126, 12665511, 15767663, 16798736, 16837165, 18722121, 21071439]
- RPS6KA5 (Ribosomal protein S6 kinase alpha-5) inhibits (majority of sources) or activates EIF4EBP1 [Cui2007, HPRD, HPRD-phos, NCI-PID, PhosphoPoint, PhosphoSite, SIGNOR, Wang, iPTMnet, phosphoELM; PMID 11777913, 17287340, 18669648, 18767875, 19413330, 19651622, 19664995, 20068231, 10942774, 11691836, 12105188, 12912989, 17081983, 8083223, 9092573, 9405468, 12213813]
- ATM (Serine-protein kinase ATM) activates (majority of sources) or inhibits EIF4EBP1 [BEL-Large-Corpus, HINT, HPRD, HPRD-phos, InnateDB, Kinexus, NetworKIN, PhosphoPoint, PhosphoSite, REACH, SIGNOR, SPIKE, Sparser, iPTMnet, phosphoELM; PMID 10608806, 10713094, 11146653, 12588975, 9806882, 18212344, 17570479, 21315178, 26777338, 26901143, 29152614, 29411912, 17525332]
- CDK1 (Cyclin-dependent kinase 1) inhibits EIF4EBP1 [HPRD, Kinexus, NetworKIN, PhosphoSite, REACH, RLIMS-P, SIGNOR, Sparser, iPTMnet, phosphoELM; PMID 11691836, 12588975, 17570479, 11553333, 27402756, 29411912, 29610153, 30931929, 31201269, 32605021]
- RHEBL1 (GTPase RhebL1) acts on EIF4EBP1 [HPRD, HPRD-phos, PhosphoSite, iPTMnet, phosphoELM; PMID 11777913, 17287340, 18669648, 18767875, 19651622, 19664995, 20068231, 16098514]
- GSK3B (Glycogen synthase kinase-3 beta) inhibits EIF4EBP1 [HPRD, NetworKIN, PhosphoSite, REACH, RLIMS-P, SIGNOR, Sparser, iPTMnet, phosphoELM; PMID 17570479, 18701453, 23584478, 26901143, 27387559, 29143288, 29610153]
- AKT1S1+DEPTOR+MLST8+MTOR+RPTOR complex inhibits EIF4EBP1 [SIGNOR; PMID 10942774, 12747827, 17510057, 20670887, 23486913, 9465032]
- LRRK2 (Leucine-rich repeat serine/threonine-protein kinase 2) acts on EIF4EBP1 [BioGRID, HINT, REACH, RLIMS-P, Sparser, iPTMnet; PMID 23082216, 18701920, 20090955, 26901143, 30740222]
- MAPK3 (Mitogen-activated protein kinase 3) acts on EIF4EBP1 [HPRD, Kinexus, PhosphoSite, REACH, iPTMnet, phosphoELM; PMID 10779345, 11691836, 12588975, 9405468, 11553333]
- PIM2 (Serine/threonine-protein kinase pim-2) activates EIF4EBP1 [REACH, SIGNOR, iPTMnet; PMID 20696142, 21415215, 22506047, 26901143, 19290049]
- RORC (Nuclear receptor ROR-gamma) inhibits EIF4EBP1 [Cui2007, HPRD, HPRD-phos, PhosphoSite, Wang, iPTMnet, phosphoELM; PMID 11777913, 18669648, 19413330, 20068231, 10405182]
- CSNK2A1 (Casein kinase II subunit alpha) inhibits EIF4EBP1 [HPRD, HPRD-phos, Kinexus, PhosphoPoint, PhosphoSite, SIGNOR, iPTMnet, phosphoELM; PMID 11146653, 12588975, 18212344, 9806882]
- CSNK2A2 (Casein kinase II subunit alpha') inhibits EIF4EBP1 [HINT, HPRD, HPRD-phos, PhosphoPoint, PhosphoSite, SIGNOR, iPTMnet, phosphoELM; PMID 11146653, 12588975, 9806882, 18212344]
- DYRK2 (Dual specificity tyrosine-phosphorylation-regulated kinase 2) acts on EIF4EBP1 [HPRD, Kinexus, PhosphoPoint, PhosphoSite, iPTMnet, phosphoELM; PMID 12588975, 9405468, 20880835]
- PPP2CA (Serine/threonine-protein phosphatase 2A catalytic subunit alpha isoform) activates EIF4EBP1 [HPRD, Wang; PMID 16109716, 16899564]
- RPS6KB1 (Ribosomal protein S6 kinase beta-1) acts on EIF4EBP1 [HPRD, PhosphoPoint, REACH; PMID 11438723, 24650799]
- BRDT (Bromodomain testis-specific protein) activates EIF4EBP1 [SIGNOR; PMID 33125143]
- BUB1 (Mitotic checkpoint serine/threonine-protein kinase BUB1) acts on EIF4EBP1 [HPRD, PhosphoPoint; PMID 10198256]
- CASP3 (Caspase-3) inhibits EIF4EBP1 [SPIKE; PMID 10672017]
- CCNK+CDK13 complex activates EIF4EBP1 [SIGNOR; PMID 36882522]
- CDK13 (Cyclin-dependent kinase 13) activates EIF4EBP1 [SIGNOR, iPTMnet; PMID 36882522]
- CSNK1E (Casein kinase I isoform epsilon) inhibits EIF4EBP1 [HPRD, PhosphoSite, SIGNOR, iPTMnet; PMID 24247720]
- CUL3+RBX1+SKP1 complex inhibits EIF4EBP1 [SIGNOR; PMID 22578813]
- FOXO1 (Forkhead box protein O1) activates EIF4EBP1 [SPIKE; PMID 19676152]
- KLHL25 (Kelch-like protein 25) inhibits EIF4EBP1 [SIGNOR; PMID 22578813]
- MAPKAPK5 (MAP kinase-activated protein kinase 5) acts on EIF4EBP1 [HPRD, PhosphoPoint; PMID 9628874]
- PRKCD (Protein kinase C delta type) inhibits EIF4EBP1 [SIGNOR; PMID 10698949]
- RPS6KA4 (Ribosomal protein S6 kinase alpha-4) activates EIF4EBP1 [Cui2007, NCI-PID, Wang; PMID 11777913]
- TSC2 (Tuberin) inhibits EIF4EBP1 [REACH, Wang; PMID 29611762]
- Signalling regulators without a cited paper, each acts on EIF4EBP1: AKT2, ATR [iPTMnet]; MAP3K8 [HPRD, PhosphoSite, iPTMnet, phosphoELM]
- Signalling regulators without a cited paper, each inhibits EIF4EBP1: EPHB2 [KEGG]; MLST8, RND3 [Wang]
- Signalling regulators without a cited paper, each activates EIF4EBP1: HGF, PPP2R5D, PRL, RHEB [Wang]
- HIF1A (Hypoxia-inducible factor 1-alpha) induces transcription of EIF4EBP1 [ExTRI, NTNU.Curated; PMID 23175522]
- SMAD4 (SMAD family member 4) induces transcription of EIF4EBP1 [ExTRI, GEREDB, NTNU.Curated; PMID 19834456]
- Transcription factors without a cited paper, each regulates transcription of EIF4EBP1: FOXO1 [TFe, DoRothEA confidence A]
- hsa-miR-125b targets the mRNA of EIF4EBP1 [miR2Disease, miRTarBase; PMID 22071331, 26646586]
- hsa-miR-138-5p targets the mRNA of EIF4EBP1 [miRTarBase; PMID 26891291, 28075468]
- hsa-miR-125a targets the mRNA of EIF4EBP1 [miRTarBase; PMID 26646586]
- Small molecules without a cited paper, each acts on EIF4EBP1: 36314, 46220502, 5330286 [CancerDrugsDB]
- Phosphorylation at Ser8 by ATM [KEA, PhosphoSite, phosphoELM; PMID 10713094]
- Phosphorylation at Thr36 by MTOR [KEA, REACH, RLIMS-P, SIGNOR, Sparser; PMID 11691836, 17386266, 10405182, 10471835, 12370290, 17510057, 20670887, 23077579, 9405468, 9465032]; DEPTOR [KEA, REACH, RLIMS-P, SIGNOR, Sparser; PMID 11691836, 17386266, 10405182, 10471835, 12370290, 17510057, 20670887, 23077579, 9405468, 9465032]; MLST8 [KEA, REACH, RLIMS-P, SIGNOR, Sparser; PMID 11691836, 17386266, 10405182, 10471835, 12370290, 17510057, 20670887, 23077579, 9405468, 9465032]; RPTOR [KEA, REACH, RLIMS-P, SIGNOR, Sparser; PMID 11691836, 17386266, 10405182, 10471835, 12370290, 17510057, 20670887, 23077579, 9405468, 9465032]; AKT1S1 [KEA, REACH, RLIMS-P, SIGNOR, Sparser; PMID 11691836, 17386266, 10405182, 10471835, 12370290, 17510057, 20670887, 23077579, 9405468, 9465032]; RORC [HPRD, KEA, PhosphoSite, phosphoELM; PMID 11777913, 18669648, 20068231, 10405182]; RPS6KA5 [HPRD, KEA, PhosphoSite, phosphoELM; PMID 11777913, 18669648, 20068231]; MAPK1 [KEA; PMID 17386266]; MAPK14 [KEA; PMID 11691836]
- Phosphorylation at Thr37 by MTOR [HPRD, KEA, PhosphoSite, REACH, SIGNOR, Sparser, dbPTM, phosphoELM; PMID 11777913, 18669648, 19413330, 19651622, 19664995, 20068231, 10364159, 10405182, 10779345, 10942774, 11691836, 12370290, 12665511, 9092573, 9405468, 9465032, 12747827, 16242075, 17717968, 19291795, 20227039, 21190521, 23486913, 23769948, 23972597, 24303063, 24970798, 26572924, 28374905, 18220336, 19690332]; MAPK1 [HPRD, KEA, PhosphoSite, SIGNOR, phosphoELM; PMID 11777913, 18669648, 19413330, 19651622, 19664995, 20068231, 10364159, 10405182, 10779345, 10942774, 11691836, 12370290, 12665511, 9092573, 9405468, 9465032]; MAPK14 [HPRD, KEA, PhosphoSite, SIGNOR, phosphoELM; PMID 11777913, 18669648, 19413330, 19651622, 19664995, 20068231, 10364159, 10405182, 10779345, 10942774, 11691836, 12370290, 12665511, 9092573, 9405468, 9465032]; AKT1 [HPRD, KEA, PhosphoSite, phosphoELM; PMID 11777913, 18669648, 19413330, 19651622, 19664995, 20068231, 10364159, 10405182, 10779345, 10942774, 11691836, 12370290, 12665511, 9092573, 9405468, 9465032]; GSK3B [HPRD, PhosphoSite, REACH, RLIMS-P, SIGNOR, phosphoELM; PMID 18701453, 26901143, 27387559, 29143288, 29610153]; DEPTOR [SIGNOR; PMID 12747827, 23486913]; MLST8 [SIGNOR; PMID 12747827, 23486913]; RPTOR [SIGNOR; PMID 12747827, 23486913]; AKT1S1 [SIGNOR; PMID 12747827, 23486913]; RPS6KA5 [NCI-PID, SIGNOR; PMID 11777913, 12213813]
- Phosphorylation at Thr41 by CSNK1E [HPRD, PhosphoSite, SIGNOR; PMID 24247720]; MTOR [HPRD, PhosphoSite]
- Phosphorylation at Ser44 by MTOR [HPRD, PhosphoSite]
- Phosphorylation at Thr45 by MTOR [KEA, REACH, RLIMS-P, SIGNOR, Sparser; PMID 11691836, 17043358, 10405182, 10471835, 17510057, 20670887, 26985829, 9405468, 9465032]; RORC [HPRD, KEA, PhosphoSite, phosphoELM; PMID 11777913, 18669648, 19413330, 20068231, 10405182]; RPS6KA5 [HPRD, KEA, PhosphoSite, SIGNOR, phosphoELM; PMID 11777913, 18669648, 19413330, 20068231]; MAPK14 [KEA; PMID 11691836, 17043358]; MAPK1 [SIGNOR; PMID 11777913]; DEPTOR [SIGNOR; PMID 9465032]; MLST8 [SIGNOR; PMID 9465032]; RPTOR [SIGNOR; PMID 9465032]; AKT1S1 [SIGNOR; PMID 9465032]
- Phosphorylation at Thr46 by MTOR [HPRD, KEA, PhosphoSite, REACH, RLIMS-P, SIGNOR, Sparser, dbPTM, phosphoELM; PMID 11777913, 18669648, 19413330, 19651622, 19664995, 20068231, 10364159, 10405182, 10779345, 10942774, 11691836, 12370290, 12665511, 9092573, 9405468, 9465032, 12747827, 15070431, 16242075, 17717968, 19291795, 20227039, 21190521, 23486913, 23769948, 23972597, 24303063, 24970798, 25883264, 26572924, 28374905, 17487921, 18220336, 19690332]; MAPK1 [HPRD, KEA, PhosphoSite, SIGNOR, phosphoELM; PMID 11777913, 18669648, 19413330, 19651622, 19664995, 20068231, 10364159, 10405182, 10779345, 10942774, 11691836, 12370290, 12665511, 9092573, 9405468, 9465032]; MAPK14 [HPRD, KEA, PhosphoSite, SIGNOR, phosphoELM; PMID 11777913, 18669648, 19413330, 19651622, 19664995, 20068231, 10364159, 10405182, 10779345, 10942774, 11691836, 12370290, 12665511, 9092573, 9405468, 9465032]; AKT1 [HPRD, KEA, PhosphoSite, phosphoELM; PMID 11777913, 18669648, 19413330, 19651622, 19664995, 20068231, 10364159, 10405182, 10779345, 10942774, 11691836, 12370290, 12665511, 9092573, 9405468, 9465032]; GSK3B [HPRD, PhosphoSite, REACH, RLIMS-P, SIGNOR, phosphoELM; PMID 18701453, 23584478, 26901143, 27387559, 29143288, 29610153]; DEPTOR [REACH, SIGNOR; PMID 26608079, 28374905, 12747827, 23486913]; MLST8 [REACH, SIGNOR; PMID 26608079, 28374905, 12747827, 23486913]; RPTOR [REACH, SIGNOR; PMID 26608079, 28374905, 12747827, 23486913]; AKT1S1 [REACH, SIGNOR; PMID 26608079, 28374905, 12747827, 23486913]; RPS6KA5 [NCI-PID, SIGNOR; PMID 11777913, 12213813]; CDK13 [SIGNOR; PMID 36882522]; CCNK [SIGNOR; PMID 36882522]
- Phosphorylation at Thr50 by CSNK1E [HPRD, PhosphoSite, SIGNOR; PMID 24247720]
- Phosphorylation at Ser65 by MTOR [HPRD, KEA, PhosphoSite, REACH, RLIMS-P, SIGNOR, Sparser, phosphoELM; PMID 11777913, 17287340, 18669648, 18767875, 19651622, 19664995, 20068231, 10942774, 11691836, 12105188, 12912989, 17081983, 8083223, 9092573, 9405468, 12747827, 16404421, 17717968, 18283322, 19147279, 19209957, 22873724, 23077579, 23486913, 24205284, 24358826, 26255626, 28272965]; MAPK1 [HPRD, KEA, PhosphoSite, SIGNOR, dbPTM, phosphoELM; PMID 11777913, 17287340, 18669648, 18767875, 19651622, 19664995, 20068231, 10942774, 11691836, 12105188, 12912989, 17081983, 8083223, 9092573, 9405468, 12747827, 18187866]; RPS6KA5 [HPRD, KEA, NCI-PID, PhosphoSite, SIGNOR, phosphoELM; PMID 11777913, 17287340, 18669648, 18767875, 19651622, 19664995, 20068231, 10942774, 11691836, 12105188, 12912989, 17081983, 8083223, 9092573, 9405468, 12213813]; MAPK14 [HPRD, KEA, PhosphoSite, SIGNOR, phosphoELM; PMID 11777913, 17287340, 18669648, 18767875, 19651622, 19664995, 20068231, 10942774, 11691836, 12105188, 12912989, 17081983, 8083223, 9092573, 9405468]; AKT1 [HPRD, KEA, PhosphoSite, phosphoELM; PMID 11777913, 17287340, 18669648, 18767875, 19651622, 19664995, 20068231, 10942774, 11691836, 12105188, 12912989, 17081983, 8083223, 9092573, 9405468]; RHEBL1 [HPRD, KEA, PhosphoSite, phosphoELM; PMID 11777913, 17287340, 18669648, 18767875, 19651622, 19664995, 20068231, 16098514]; DEPTOR [SIGNOR; PMID 12747827, 23486913]; MLST8 [SIGNOR; PMID 12747827, 23486913]; RPTOR [SIGNOR; PMID 12747827, 23486913]; AKT1S1 [SIGNOR; PMID 12747827, 23486913]; GSK3B [PhosphoSite, REACH; PMID 27387559]; MAPK3 [HPRD, PhosphoSite, REACH, phosphoELM; PMID 11553333]; DYRK2 [HPRD, PhosphoSite, phosphoELM]
- Phosphorylation at Thr70 by MTOR [HPRD, KEA, PhosphoSite, RLIMS-P, SIGNOR, Sparser, dbPTM, phosphoELM; PMID 12747827, 17287340, 18669648, 19651622, 19664995, 20068231, 10779345, 10942774, 11691836, 11777913, 12370290, 12665511, 12912989, 17081983, 9092573, 9405468, 15767663, 17717968, 19147279, 22873724, 23486913, 28272965, 30988429, 18220336]; MAPK1 [HPRD, KEA, PhosphoSite, SIGNOR, phosphoELM; PMID 12747827, 17287340, 18669648, 19651622, 19664995, 20068231, 10779345, 10942774, 11691836, 11777913, 12370290, 12665511, 12912989, 17081983, 9092573, 9405468]; CDK1 [HPRD, PhosphoSite, REACH, SIGNOR, Sparser, phosphoELM; PMID 11553333, 29411912, 29610153, 30931929, 32605021]; DEPTOR [REACH, SIGNOR; PMID 29611762, 10942774, 12747827, 23486913]; MLST8 [REACH, SIGNOR; PMID 29611762, 10942774, 12747827, 23486913]; RPTOR [REACH, SIGNOR; PMID 29611762, 10942774, 12747827, 23486913]; AKT1S1 [REACH, SIGNOR; PMID 29611762, 10942774, 12747827, 23486913]; RPS6KA5 [NCI-PID, SIGNOR; PMID 11777913, 12213813]; GSK3B [PhosphoSite, REACH, Sparser; PMID 27387559]; MAP3K8 [HPRD, PhosphoSite, phosphoELM]
- Phosphorylation at Ser83 by MTOR [HPRD, KEA, PhosphoSite, SIGNOR, Sparser, phosphoELM; PMID 10779345, 18669648, 9092573, 9405468, 9204908]; MAPK1 [HPRD, KEA, PhosphoSite, SIGNOR, phosphoELM; PMID 10779345, 18669648, 9092573, 9405468, 11691836]; CDK1 [PhosphoSite, REACH, RLIMS-P, Sparser; PMID 27402756, 29610153, 30931929, 31201269]
- Phosphorylation at Ser94 by ATM [HPRD, PhosphoSite, phosphoELM]
- Phosphorylation at Ser101 by MTOR [HPRD, KEA, PhosphoSite, phosphoELM; PMID 12588975, 12912989]; DYRK2 [HPRD, PhosphoSite, phosphoELM]
- Phosphorylation at Ser112 by ATM [HPRD, KEA, PhosphoSite, REACH, SIGNOR, Sparser, phosphoELM; PMID 11146653, 12588975, 18212344, 9806882, 21315178, 26777338, 26901143, 29152614, 29411912]; CSNK2A1 [HPRD, KEA, PhosphoSite, SIGNOR, phosphoELM; PMID 11146653, 12588975, 18212344, 9806882]; CSNK2A2 [HPRD, KEA, PhosphoSite, SIGNOR, phosphoELM; PMID 11146653, 12588975, 18212344, 9806882]
- Binding partners, no direction known: CHTF8 [HPRD, InnateDB; PMID 16189514]; MVD [HPRD, SPIKE; PMID 16169070]; UBAC1 [InnateDB, SPIKE; PMID 17353931, 17145710]

Intercellular roles and location: intracellular
SIGNOR pathways: COVID-19 Causal Network; Insulin Signaling; MTOR Signaling; Mitochondrial dynamics in T cell exhaustion; PI3K/AKT Signaling; SARS-CoV STRESS GRANULES
NetPath pathways: Alpha6 Beta4 Integrin; B cell receptor (BCR); Brain-derived neurotrophic factor (BDNF); Epidermal growth factor receptor (EGFR); Follicle-stimulating hormone (FSH); Gastrin; Interleukin-2 (IL-2); Interleukin-6 (IL-6); Kit Receptor; Leptin; Prolactin; Receptor activator of nuclear factor kappa-B ligand (RANKL); Thymic stromal lymphopoietin (TSLP); Thyroid-stimulating hormone (TSH); Transforming growth factor beta (TGF-beta) receptor; Tumor necrosis factor (TNF) alpha